Olfr506 (MGI:MGI:3030340)
Organism: Mus musculus
Type: Gene Ontology causal activity model

Annotated activities:
- Or5p78 acts causally upstream of or within G protein-coupled receptor signaling pathway [sequence alignment: PMID 14611657]
- Or5p78 acts causally upstream of or within sensory perception of smell [sequence alignment: PMID 14611657]
- Or5p78 has olfactory receptor activity [sequence alignment: PMID 14611657]
Other statements:
- Or5p78 (located in membrane) [sequence alignment: PMID 14611657]